# BRG1-SIN3A-HDAC containing SWI/SNF remodeling complex I

Organism: Homo sapiens

## Subunits
Actin-like protein 6A (ACTL6A, UniProt O96019). Involved in transcriptional activation and repression of select genes by chromatin remodeling (alteration of DNA-nucleosome topology). Required for maximal ATPase activity of SMARCA4/BRG1/BAF190A and for association of the SMARCA4/BRG1/BAF190A containing remodeling complex BAF with chromatin/nuclear matrix. Belongs to the neural progenitors-specific chromatin remodeling complex (npBAF complex) and is required for the proliferation of neural progenitors. During neural development a switch from a stem/progenitor to a post-mitotic chromatin remodeling mechanism occurs as neurons exit the cell cycle and become committed to their adult state. The transition from proliferating neural stem/progenitor cells to post-mitotic neurons requires a switch in subunit composition of the npBAF and nBAF complexes. As neural progenitors exit mitosis and differentiate into neurons, npBAF complexes which contain ACTL6A/BAF53A and PHF10/BAF45A, are exchanged for homologous alternative ACTL6B/BAF53B and DPF1/BAF45B or DPF3/BAF45C subunits in neuron-specific complexes (nBAF). The npBAF complex is essential for the self-renewal/proliferative capacity of the multipotent neural stem cells. The nBAF complex along with CREST plays a role regulating the activity of genes essential for dendrite growth (By similarity). Component of the NuA4 histone acetyltransferase (HAT) complex which is involved in transcriptional activation of select genes principally by acetylation of nucleosomal histones H4 and H2A. This modification may both alter nucleosome - DNA interactions and promote interaction of the modified histones with other proteins which positively regulate transcription. This complex may be required for the activation of transcriptional programs associated with oncogene and proto-oncogene mediated growth induction, tumor suppressor mediated growth arrest and replicative senescence, apoptosis, and DNA repair. NuA4 may also play a direct role in DNA repair when recruited to sites of DNA damage. Putative core component of the chromatin remodeling INO80 complex which is involved in transcriptional regulation, DNA replication and probably DNA repair.
AT-rich interactive domain-containing protein 1A (ARID1A, UniProt O14497). Involved in transcriptional activation and repression of select genes by chromatin remodeling (alteration of DNA-nucleosome topology). Binds DNA non-specifically. Belongs to the neural progenitors-specific chromatin remodeling complex (npBAF complex) and the neuron-specific chromatin remodeling complex (nBAF complex). During neural development a switch from a stem/progenitor to a post-mitotic chromatin remodeling mechanism occurs as neurons exit the cell cycle and become committed to their adult state. The transition from proliferating neural stem/progenitor cells to post-mitotic neurons requires a switch in subunit composition of the npBAF and nBAF complexes. As neural progenitors exit mitosis and differentiate into neurons, npBAF complexes which contain ACTL6A/BAF53A and PHF10/BAF45A, are exchanged for homologous alternative ACTL6B/BAF53B and DPF1/BAF45B or DPF3/BAF45C subunits in neuron-specific complexes (nBAF). The npBAF complex is essential for the self-renewal/proliferative capacity of the multipotent neural stem cells. The nBAF complex along with CREST plays a role regulating the activity of genes essential for dendrite growth (By similarity).
Histone deacetylase 2 (HDAC2, UniProt Q92769), EC 3.5.1.98. Forms transcriptional repressor complexes by associating with MAD, SIN3, YY1 and N-COR. Interacts in the late S-phase of DNA-replication with DNMT1 in the other transcriptional repressor complex composed of DNMT1, DMAP1, PCNA, CAF1. Deacetylates TSHZ3 and regulates its transcriptional repressor activity
Protein arginine N-methyltransferase 5 (PRMT5, UniProt O14744), EC 2.1.1.-; 2.1.1.125. Arginine methyltransferase that can both catalyze the formation of omega-N monomethylarginine (MMA) and symmetrical dimethylarginine (sDMA), with a preference for the formation of MMA. Specifically mediates the symmetrical dimethylation of arginine residues in the small nuclear ribonucleoproteins Sm D1 (SNRPD1) and Sm D3 (SNRPD3); such methylation being required for the assembly and biogenesis of snRNP core particles. Methylates SUPT5H. Mono- and dimethylates arginine residues of myelin basic protein (MBP) in vitro. Plays a role in the assembly of snRNP core particles. May play a role in cytokine-activated transduction pathways. Negatively regulates cyclin E1 promoter activity and cellular proliferation. May regulate the SUPT5H transcriptional elongation properties. May be part of a pathway that is connected to a chloride current, possibly through cytoskeletal rearrangement. Methylates histone H2A and H4 'Arg-3' during germ cell development. Methylates histone H3 'Arg-8', which may repress transcription. Methylates the Piwi proteins (PIWIL1, PIWIL2 and PIWIL4), methylation of Piwi proteins being required for the interaction with Tudor domain-containing proteins and subsequent localization to the meiotic nuage. Methylates RPS10. Attenuates EGF signaling through the MAPK1/MAPK3 pathway acting at 2 levels. First, monomethylates EGFR; this enhances EGFR 'Tyr-1197' phosphorylation and PTPN6 recruitment, eventually leading to reduced SOS1 phosphorylation. Second, methylates RAF1 and probably BRAF, hence destabilizing these 2 signaling proteins and reducing their catalytic activity. Required for induction of E-selectin and VCAM-1, on the endothelial cells surface at sites of inflammation. Methylates HOXA9. Methylates and regulates SRGAP2 which is involved in cell migration and differentiation.
Paired amphipathic helix protein Sin3a (SIN3A, UniProt Q96ST3). Acts as a transcriptional repressor. Corepressor for REST. Interacts with MXI1 to repress MYC responsive genes and antagonize MYC oncogenic activities. Also interacts with MXD1-MAX heterodimers to repress transcription by tethering SIN3A to DNA. Acts cooperatively with OGT to repress transcription in parallel with histone deacetylation. Involved in he control of the circadian rhythms. Required for the transcriptional repression of circadian target genes, such as PER1, mediated by the large PER complex through histone deacetylation.
Transcription activator BRG1 (SMARCA4, UniProt P51532), EC 3.6.4.-. Transcriptional coactivator cooperating with nuclear hormone receptors to potentiate transcriptional activation. Component of the CREST-BRG1 complex, a multiprotein complex that regulates promoter activation by orchestrating a calcium-dependent release of a repressor complex and a recruitment of an activator complex. In resting neurons, transcription of the c-FOS promoter is inhibited by BRG1-dependent recruitment of a phospho-RB1-HDAC repressor complex. Upon calcium influx, RB1 is dephosphorylated by calcineurin, which leads to release of the repressor complex. At the same time, there is increased recruitment of CREBBP to the promoter by a CREST-dependent mechanism, which leads to transcriptional activation. The CREST-BRG1 complex also binds to the NR2B promoter, and activity-dependent induction of NR2B expression involves a release of HDAC1 and recruitment of CREBBP. Belongs to the neural progenitors-specific chromatin remodeling complex (npBAF complex) and the neuron-specific chromatin remodeling complex (nBAF complex). During neural development a switch from a stem/progenitor to a post-mitotic chromatin remodeling mechanism occurs as neurons exit the cell cycle and become committed to their adult state. The transition from proliferating neural stem/progenitor cells to post-mitotic neurons requires a switch in subunit composition of the npBAF and nBAF complexes. As neural progenitors exit mitosis and differentiate into neurons, npBAF complexes which contain ACTL6A/BAF53A and PHF10/BAF45A, are exchanged for homologous alternative ACTL6B/BAF53B and DPF1/BAF45B or DPF3/BAF45C subunits in neuron-specific complexes (nBAF). The npBAF complex is essential for the self-renewal/proliferative capacity of the multipotent neural stem cells. The nBAF complex along with CREST plays a role regulating the activity of genes essential for dendrite growth. SMARCA4/BAF190A may promote neural stem cell self-renewal/proliferation by enhancing Notch-dependent proliferative signals, while concurrently making the neural stem cell insensitive to SHH-dependent differentiating cues (By similarity). Acts as a corepressor of ZEB1 to regulate E-cadherin transcription and is required for induction of epithelial-mesenchymal transition (EMT) by ZEB1.
SWI/SNF-related matrix-associated actin-dependent regulator of chromatin subfamily B member 1 (SMARCB1, UniProt Q12824). Core component of the BAF (hSWI/SNF) complex. This ATP-dependent chromatin-remodeling complex plays important roles in cell proliferation and differentiation, in cellular antiviral activities and inhibition of tumor formation. The BAF complex is able to create a stable, altered form of chromatin that constrains fewer negative supercoils than normal. This change in supercoiling would be due to the conversion of up to one-half of the nucleosomes on polynucleosomal arrays into asymmetric structures, termed altosomes, each composed of 2 histones octamers. Stimulates in vitro the remodeling activity of SMARCA4/BRG1/BAF190A. Involved in activation of CSF1 promoter. Belongs to the neural progenitors-specific chromatin remodeling complex (npBAF complex) and the neuron-specific chromatin remodeling complex (nBAF complex). During neural development a switch from a stem/progenitor to a post-mitotic chromatin remodeling mechanism occurs as neurons exit the cell cycle and become committed to their adult state. The transition from proliferating neural stem/progenitor cells to post-mitotic neurons requires a switch in subunit composition of the npBAF and nBAF complexes. As neural progenitors exit mitosis and differentiate into neurons, npBAF complexes which contain ACTL6A/BAF53A and PHF10/BAF45A, are exchanged for homologous alternative ACTL6B/BAF53B and DPF1/BAF45B or DPF3/BAF45C subunits in neuron-specific complexes (nBAF). The npBAF complex is essential for the self-renewal/proliferative capacity of the multipotent neural stem cells. The nBAF complex along with CREST plays a role regulating the activity of genes essential for dendrite growth (By similarity). Plays a key role in cell-cycle control and causes cell cycle arrest in G0/G1.
SWI/SNF complex subunit SMARCC1 (SMARCC1, UniProt Q92922). Involved in transcriptional activation and repression of select genes by chromatin remodeling (alteration of DNA-nucleosome topology). May stimulate the ATPase activity of the catalytic subunit of the complex. Belongs to the neural progenitors-specific chromatin remodeling complex (npBAF complex) and the neuron-specific chromatin remodeling complex (nBAF complex). During neural development a switch from a stem/progenitor to a post-mitotic chromatin remodeling mechanism occurs as neurons exit the cell cycle and become committed to their adult state. The transition from proliferating neural stem/progenitor cells to post-mitotic neurons requires a switch in subunit composition of the npBAF and nBAF complexes. As neural progenitors exit mitosis and differentiate into neurons, npBAF complexes which contain ACTL6A/BAF53A and PHF10/BAF45A, are exchanged for homologous alternative ACTL6B/BAF53B and DPF1/BAF45B or DPF3/BAF45C subunits in neuron-specific complexes (nBAF). The npBAF complex is essential for the self-renewal/proliferative capacity of the multipotent neural stem cells. The nBAF complex along with CREST plays a role regulating the activity of genes essential for dendrite growth (By similarity).
SWI/SNF complex subunit SMARCC2 (SMARCC2, UniProt Q8TAQ2). Involved in transcriptional activation and repression of select genes by chromatin remodeling (alteration of DNA-nucleosome topology). Can stimulate the ATPase activity of the catalytic subunit of these complexes. May be required for CoREST dependent repression of neuronal specific gene promoters in non-neuronal cells. Belongs to the neural progenitors-specific chromatin remodeling complex (npBAF complex) and the neuron-specific chromatin remodeling complex (nBAF complex). During neural development a switch from a stem/progenitor to a post-mitotic chromatin remodeling mechanism occurs as neurons exit the cell cycle and become committed to their adult state. The transition from proliferating neural stem/progenitor cells to post-mitotic neurons requires a switch in subunit composition of the npBAF and nBAF complexes. As neural progenitors exit mitosis and differentiate into neurons, npBAF complexes which contain ACTL6A/BAF53A and PHF10/BAF45A, are exchanged for homologous alternative ACTL6B/BAF53B and DPF1/BAF45B or DPF3/BAF45C subunits in neuron-specific complexes (nBAF). The npBAF complex is essential for the self-renewal/proliferative capacity of the multipotent neural stem cells. The nBAF complex along with CREST plays a role regulating the activity of genes essential for dendrite growth (By similarity).
SWI/SNF-related matrix-associated actin-dependent regulator of chromatin subfamily D member 1 (SMARCD1, UniProt Q96GM5). Involved in chromatin remodeling. Belongs to the neural progenitors-specific chromatin remodeling complex (npBAF complex) and the neuron-specific chromatin remodeling complex (nBAF complex). During neural development a switch from a stem/progenitor to a post-mitotic chromatin remodeling mechanism occurs as neurons exit the cell cycle and become committed to their adult state. The transition from proliferating neural stem/progenitor cells to post-mitotic neurons requires a switch in subunit composition of the npBAF and nBAF complexes. As neural progenitors exit mitosis and differentiate into neurons, npBAF complexes which contain ACTL6A/BAF53A and PHF10/BAF45A, are exchanged for homologous alternative ACTL6B/BAF53B and DPF1/BAF45B or DPF3/BAF45C subunits in neuron-specific complexes (nBAF). The npBAF complex is essential for the self-renewal/proliferative capacity of the multipotent neural stem cells. The nBAF complex along with CREST plays a role regulating the activity of genes essential for dendrite growth (By similarity). Has a strong influence on vitamin D-mediated transcriptional activity from an enhancer vitamin D receptor element (VDRE). May be a link between mammalian SWI-SNF-like chromatin remodeling complexes and the vitamin D receptor (VDR) heterodimer. Mediates critical interactions between nuclear receptors and the BRG1/SMARCA4 chromatin-remodeling complex for transactivation.
SWI/SNF-related matrix-associated actin-dependent regulator of chromatin subfamily E member 1 (SMARCE1, UniProt Q969G3). Involved in transcriptional activation and repression of select genes by chromatin remodeling (alteration of DNA-nucleosome topology). Belongs to the neural progenitors-specific chromatin remodeling complex (npBAF complex) and the neuron-specific chromatin remodeling complex (nBAF complex). During neural development a switch from a stem/progenitor to a post-mitotic chromatin remodeling mechanism occurs as neurons exit the cell cycle and become committed to their adult state. The transition from proliferating neural stem/progenitor cells to post-mitotic neurons requires a switch in subunit composition of the npBAF and nBAF complexes. As neural progenitors exit mitosis and differentiate into neurons, npBAF complexes which contain ACTL6A/BAF53A and PHF10/BAF45A, are exchanged for homologous alternative ACTL6B/BAF53B and DPF1/BAF45B or DPF3/BAF45C subunits in neuron-specific complexes (nBAF). The npBAF complex is essential for the self-renewal/proliferative capacity of the multipotent neural stem cells. The nBAF complex along with CREST plays a role regulating the activity of genes essential for dendrite growth (By similarity). Required for the coactivation of estrogen responsive promoters by Swi/Snf complexes and the SRC/p160 family of histone acetyltransferases (HATs). Also specifically interacts with the CoREST corepressor resulting in repression of neuronal specific gene promoters in non-neuronal cells.